Pathway figure: Outline of the Taxol biosynthetic pathway
Paper: Random sequencing of an induced Taxus cell cDNA library for identification of clones involved in Taxol biosynthesis. Stefan Jennewein, et al. Proc Natl Acad Sci U S A. 2004 Jun 15;101(24):9149-9154. PMC428488, F1
Possible Homo sapiens genes, matched automatically to the figure's text: KLHL27, C9, PAM

Caption: Outline of the Taxol biosynthetic pathway. IPPI, isopentenyl diphosphate isomerase; GGPPS, GGPP synthase; TS, taxadiene synthase.
